MNXR105400: Free diffusion

Reaction: D-ribulose 5-phosphate (MNXM145) [side 1] = D-ribulose 5-phosphate (MNXM145) [side 2]
Mass and charge balanced. Transport between compartments.
Compounds:
- D-ribulose 5-phosphate (MNXM145; chebi:58121), C5H9O8P, charge -2, SMILES O=C(CO)[C@H](O)[C@H](O)COP(=O)([O-])[O-]

The same reaction in each source database:
- BiGG r0841 (Free diffusion): D-Ribulose 5-phosphate [endoplasmic reticulum] = D-Ribulose 5-phosphate [cytosol]
- ModelSEED rxn33829 (TR_met1093_c_x): D-Ribulose5-phosphate [inside] = D-Ribulose5-phosphate [outside]
- ModelSEED rxn33835 (TR_met1093_c_m): D-Ribulose5-phosphate [inside] = D-Ribulose5-phosphate [outside]
- VMH S2L2FN2M2MASNt: PA6 [Golgi] => PA6 [extracellular]
- VMH S2L2FN2M2MASNtly: PA6 [extracellular] => PA6 [lysosome]
- VMH r0841: D-ribulose 5-phosphate(2-) [cytosol] => D-ribulose 5-phosphate(2-) [endoplasmic reticulum]
